Organism: Rattus norvegicus
Source: PhosphoSitePlus regulatory sites

Modified sites with a known effect (1):
- S103 phosphorylation: RRTEPRSsVSDLVNS | process: exocytosis, induced | note: glucose-stimulated insulin secretion, insulin-granule exocytosis | PMID 26216970

Protein: Syt7 (synaptotagmin 7)
Protein type: Membrane protein, integral
UniProt: Q62747
